Organism: Streptococcus pyogenes str. Manfredo
Source: Abasy Atlas

Targets (10):
- SpyM50593, Dps-like peroxide resistance protein Dpr
- SpyM50714, superoxide dismutase
- SpyM51537, ferrichrome transport permease
- SpyM51534, ferrichrome transport ATP-binding protein
- SpyM51535, putative ferrichrome-binding protein precursor
- SpyM50693, putative cation-transporting ATPase
- SpyM51726, alkyl hydroperoxide reductase subunit C
- SpyM51725, cold shock protein
- SpyM51495, metal cation ABC transporter membrane protein
- SpyM51496, metal cation ABC transporter ATP-binding protein

Regulon: SpyM50154 regulon
